Possible Mus musculus genes, matched automatically to the figure's text: Axl, Vegfa, mct1

Caption: Model for lactate-dependent activation of PI3K/Akt and promotion of angiogenesis. Lactate enters endothelial cells through the MCT1 transporter, and it elevates the level of Gas6, Ang1, and probably VEGF. These ligands activate receptor tyrosine kinases Axl, Tie2, and VEGFR-2, which trigger the PI3K/Akt pathway, which is essential for angiogenesis. These ligands can be produced by other cell types, which may also contribute to the response.
Paper: Lactate Engages Receptor Tyrosine Kinases Axl, Tie2, and Vascular Endothelial Growth Factor Receptor 2 to Activate Phosphoinositide 3-Kinase/Akt and Promote Angiogenesis. Guo-Xiang Ruan, et al. J Biol Chem. 2013 Jul 19;288(29):21161-21172. PMC3774382, F8
Pathway figure: Model for lactate-dependent activation of PI3K/Akt and promotion of angiogenesis
